NadQ regulon
Magnetospirillum magnetotacticum MS-1, RegPrecise 3

Biological process: NAD biosynthesis
Regulator family: NadQ
Regulator locus tag: Magn03004455
Regulog: NadQ - Rhodospirillales
Regulator type: Transcription factor
Regulation mode: repressor
Size: 2 genes in 1 operons
Method: comparative genomics reconstruction; positions are relative to the first gene's start codon

Regulated operons:
- nadA-nadA. Sites: TTATGCTCAGTCTCAGCATAT at -91 (score 6); CAATGCTCATTTTGAGCATAA at -32 (score 5.8). Genes: nadA (Magn03003324): Quinolinate synthetase (EC 4.1.99.-); nadA (Magn03003325): Quinolinate synthetase (EC 4.1.99.-).
